L-histidine degradation into L-glutamate in Xanthomonas euvesicatoria pv. vesicatoria (strain 85-10) (Xanthomonas campestris pv. vesicatoria)

Class: Amino-acid degradation

Sub-pathway: N-formimidoyl-L-glutamate from L-histidine
Step 2 of 3: Urocanate hydratase, gene hutU (XCV1676), UniProt Q3BV06, EC 4.2.1.49
  4-imidazolone-5-propanoate = trans-urocanate + H2O [RHEA:13101]
  Cofactors: NAD(+)
  Location: Cytoplasm
  Evidence for the pathway: by sequence model
Step 3 of 3: Imidazolonepropionase, gene hutI (XCV1679), UniProt Q3BV03, EC 3.5.2.7
  4-imidazolone-5-propanoate + H2O = N-formimidoyl-L-glutamate [RHEA:23660]
  Cofactors: Zn(2+), Fe(3+)
  Location: Cytoplasm
  Function: Catalyzes the hydrolytic cleavage of the carbon-nitrogen bond in imidazolone-5-propanoate to yield N-formimidoyl-L-glutamate. It is the third step in the universal histidine degradation pathway.
  Evidence for the pathway: by sequence model
